Altered, white brain matter leads to Impairment, Learning and memory
Key event relationship 3192, AOP-Wiki
Upstream event: Altered, white brain matter
Downstream event: Impairment, Learning and memory

Part of:
- Reduced oligodendrocyte differentiation during neurodevelopment leading to impaired learning and memory (AOP 525)
- Decreased thyroid hormone levels in the brain regulated via transport, metabolism and TR activation leading to decreased cognition and motor function (AOP 610)